Organism: Homo sapiens

Regulation collected from pathway and interaction resources:
1. FOXP3 (Forkhead box protein P3) regulates transcription of [this gene product] [HTRIdb; PMID 20554955]

Intercellular roles and location: intracellular

Target: MATCAP1
Identifier: Q68EN5
Protein name: Microtubule-associated tyrosine carboxypeptidase 1